Organism: Homo sapiens
Category: Metabolite Pathway / Drug Action

## Description
Methamphetamine (metamfetamine) is a psychostimulant and sympathomimetic drug. It is mainly taken recreationally but can be taken for ADHD and exogenous obesity in the form of a drug called Desoxyn. Methamphetamine induces effects of euphoria and affects heart rate, body temperature, blood pressure, appetite, attention, mood, and responses associated with alertness or alarm conditions. The drug triggers mainly a fight or flight response in the body and brain. Methamphetamine enters the brain readily through the blood brain barrier due to its small size and lipophilicity. Once in the brain it acts on dopamine, norepinephrine, and serotonin neurological pathways. Dopamine is synthesized mainly in the ventral tegmental area from tyrosine into L-dopa which then synthesizes dopamine, and it is then stored in the presynaptic vesicles in the required areas. Methamphetamine enters the neuron through sodium-dependent dopamine transporters where it also is a negative modulator for the transporter, preventing dopamine from re-entering the neuron. Methamphetamine is also capable of entering the neuron through diffusion. It inhibits Amine oxidase [flavin-containing] A ( MAOA) which is an enzyme that metabolizes dopamine, therefore the inhibition of it prevents the metabolic degradation of dopamine in the neuron. This increases the concentration of dopamine in the cytosol. Once in the neuron it inhibits synaptic vesicular amine transporter, preventing dopamine from entering synaptic vesicles, but also displacing dopamine from the vesicles and making it spew into the cytosol. Methamphetamine activates trace amine receptor 1 which internalizes sodium dependent dopamine transporters as well as reversing of the transporter. This causes the high concentration of dopamine in the cytosol to be ejected into the synapse where it accumulates since it cannot re-enter the neuron due to the inhibition of the sodium-dependent dopamine transporter. The high concentration of dopamine in the synapse activates the dopamine receptors on the postsynaptic membrane. D4 dopamine receptors are the receptors implicated in ADHD, but the high concentration of dopamine would activate all dopamine receptors. These receptors in the prefrontal cortex regulate impulse control, motivation, and attention through G-protein coupled cascades.

## Proteins
Trace amine-associated receptor 1 (TAAR1, Q96RJ0); Sodium-dependent dopamine transporter (SLC6A3, Q01959); D(1A) dopamine receptor (DRD1, P21728)

## References
PMID 7520678, PMID 2887169, PMID 2882428, PMID 2888085, PMID 2590185, PMID 1612608, PMID 1540578, PMID 1707278, PMID 1847521

Pathway: Methamphetamine Dopamine Reuptake Inhibitor Action Pathway (SMP0125231)